# Galegenimab (USAN/INN)
KEGG drug D12379

Properties
Formula: C2066H3194N550O673S12
Exact mass: 46860.9262
Mol weight: 46889.55
Type: Peptide Monoclonal antibody
Sequence: (Heavy chain) EVQLVQSGAE VKKPGASVKV SCKASGYKFT DSEMHWVRQA PGQGLEWIGG VDPETEGAAY NQKFKGRATI TRDTSTSTAY LELSSLRSED TAVYYCTRGY DYDYALDYWG QGTLVTVSSA STKGPSVFPL APSSKSTSGG TAALGCLVKD YFPEPVTVSW NSGALTSGVH TFPAVLQSSG LYSLSSVVTV PSSSLGTQTY ICNVNHKPSN TKVDKKVEPK SCD (Light chain) DIQMTQSPSS LSASVGDRVT ITCRASSSVE FIHWYQQKPG KAPKPLISAT SNLASGVPSR FSGSGSGTDF TLTISSLQPE DFATYYCQQW SSAPWTFGQG TKVEIKRTVA APSVFIFPPS DEQLKSGTAS VVCLLNNFYP REAKVQWKVD NALQSGNSQE SVTEQDSKDS TYSLSSTLTL SKADYEKHKV YACEVTHQGL SSPVTKSFNR GEC (Disulfide bridge: H22-H96, H146-H202, H222-L213, L23-L87, L133-L193)

Efficacy
Angiogenesis inhibitor, Anti-HtrA serine peptidase 1 antibody

Targets
HTRA1

Classification
Target-based classification of drugs > Peptidases and inhibitors > Serine peptidases > Chymotrypsin family > HTRA1

Comment
Treatment of geographic atrophy

Cross-references
CAS: 2403683-24-7
PubChem: 497620792
